Transferred to 1.3.5.2
EC 1.3.99.11
Class: Oxidoreductases > Acting on the CH-CH group of donors > With unknown physiological acceptors

[Comment]
- Transferred entry: dihydroorotate dehydrogenase. As the acceptor is now known, the enzyme has been transferred to EC 1.3.5.2, dihydroorotate dehydrogenase

[History]
- EC 1.3.99.11 created 1983, deleted 2009
